Thiol:disulfide interchange protein dsbD (dsbD, b4136, UniProt P36655); also called C-type cytochrome biogenesis protein cycZ, Inner membrane copper tolerance protein, Protein-disulfide reductase, Disulfide reductase

Organism: Escherichia coli K-12 MG1655
EC: 1.8.1.8
Location: Cell inner membrane; Multi-pass membrane protein
General function: Involved in cytochrome complex assembly
Specific function: Required to facilitate the formation of correct disulfide bonds in some periplasmic proteins and for the assembly of the periplasmic c-type cytochromes. Acts by transferring electrons from cytoplasmic thioredoxin to the periplasm, thereby maintaining the active site of dsbC, dsbE and dsbG in a reduced state. This transfer involves a cascade of disulfide bond formation and reduction steps

Reactions
Protein dithiol + NAD + NADP <=> Protein disulfide + NADH + NADPH + Hydrogen ion
fused thiol:disulfide interchange protein (oxidized) + Reduced Thioredoxin => fused thiol:disulfide interchange protein (reduced) + Oxidized Thioredoxin
fused thiol:disulfide interchange protein (reduced) + protein disulfide isomerase II (oxidized) => fused thiol:disulfide interchange protein (oxidized) + protein disulfide isomerase II (reduced)
fused thiol:disulfide interchange protein (reduced) + periplasmic disulfide isomerase/thiol-disulphide oxidase (oxidized) => fused thiol:disulfide interchange protein (oxidized) + periplasmic disulfide isomerase/thiol-disulphide oxidase (reduced)
Protein dithiol + NAD(P)(+) => protein disulfide + NAD(P)H

Gene Ontology
Component: cell part; membrane
Process: cell redox homeostasis; cellular component assembly; cellular component organization; cellular component organization or biogenesis; cellular homeostasis; cellular process; cellular protein complex assembly; cytochrome complex assembly; macromolecular complex assembly; metabolic process; oxidation reduction; protein complex assembly

References
PMID 9278503, PMID 7610040, PMID 10712691, PMID 7623667, PMID 15919996, PMID 7623666, PMID 10760137, PMID 16738553, PMID 11114333, PMID 11085993, PMID 7628442, PMID 7957865, PMID 10545108